Pimozide Predicted Metabolism Pathway new (PW176117)

Organism: Homo sapiens
Category: Metabolic

Summary:
Metabolites of Pimozide are predicted with biotransformer.

Proteins:
Cytochrome P450 3A4 (CYP3A4, P08684)

Compounds and other labels in the diagram:
Liver; Pimozide

References:
PMID 35536252